ccr2 (ZFIN:ZDB-GENE-151216-1)
GO-CAM causal activity model. Organism: Danio rerio.

Annotated activities:
- ccr2 acts causally upstream of or within monocyte activation [mutant phenotype: PMID 28844797]